Organism: Homo sapiens

Regulation collected from pathway and interaction resources:
LAG3 (Lymphocyte activation gene 3 protein) inhibits [this complex] [SIGNOR; PMID 35413245]

Target: CHEBI:166824+CHEBI:53000+HLA-DMA+HLA-DRB1
Identifier: complex of CHEBI:166824_CHEBI:53000_P01912_P28067